NADPH regeneration (isocitrate shuttle) (Dmel)
Organism: Drosophila melanogaster
Type: Gene Ontology causal activity model
Gene products: Idh, sea

Activities:
1. isocitrate dehydrogenase (NADP+) activity, enabled by Idh [direct assay: PMID 38739777]
   D-threo-isocitrate(3-) (located in cytosol) + NADP(3-) (located in cytosol) => 2-oxoglutarate(2-) (located in cytosol) + NADPH(4-) (located in cytosol) [PMID 38739777]
   occurs in: cytosol [PMID 28827794]
   part of: NADPH regeneration [PMID 23818860]
2. citrate transmembrane transporter activity, enabled by sea [direct assay: PMID 18515854]
   D-threo-isocitrate(3-) (located in mitochondrion) => D-threo-isocitrate(3-) (located in cytosol) [PMID 18515854]
   occurs in: mitochondrion [PMID 19654186]
   part of: mitochondrial citrate transmembrane transport [PMID 19654186]